Regulated entity: ACVR2B
Type: protein
Organism: Homo sapiens
Identifier: Q13705
Protein name: Activin receptor type-2B

Curated causal relations that act on it:
BMP7 (Bone morphogenetic protein 7) up-regulates ACVR2B by binding.
  Evidence (PMID 9748228; Homo sapiens): We show that bmp7 and activin bind to the same type ii receptors, actrii and iib, but recruit distinct type i receptors into heteromeric receptor complexes.

GDF11 (Growth/differentiation factor 11) up-regulates ACVR2B by binding.
  Evidence (PMID 12414726; Homo sapiens): Here we demonstrate using genetic and biochemical studies that actriib and its subfamily receptor, actriia, cooperatively mediate the gdf11 signal in patterning the axial vertebrae, and that gdf11 binds to both actriia and actriib, and induces phosphorylation of smad2
  Evidence (PMID 16845371; Homo sapiens, kidney): The identity of the receptors that mediate gdf11 signalling during embryogenesis remains unclear. gdf11 could only bind directly to acvr2b but not to any type i receptor

INHBA (Inhibin beta A chain) up-regulates the activity of ACVR2B by binding.
  Evidence (PMID 8622651; Homo sapiens): Activin binds directly to ActR-IIB, and this complex associates with ActR-IB, which does not bind ligand on its own. In the resulting complex, ActR-IB becomes hyperphosphorylated, and this requires the kinase activity of ActR-IIB.

MSTN (Growth/differentiation factor 8) up-regulates the activity of ACVR2B by binding.
  Evidence (PMID 11459935; Mus musculus): The purified C-terminal myostatin dimer was capable of binding the activin type II receptors, Act RIIB and, to a lesser extent, Act RIIA